UriR - Corynebacteriaceae
Corynebacteriaceae, RegPrecise 3

Biological process: Pyrimidine utilization; Uridine utilization
Effector: New effector
Regulator family: LacI
Regulator type: Transcription factor
Regulation mode: repressor
Genomes: Corynebacterium efficiens YS-314 (4 genes); Corynebacterium glutamicum ATCC 13032 (5 genes)
Most common sites: ATGTAAACGTTTACAT, ATGTAATCGTTTGCAG, ATGAAAACGTTTGCAT

Regulated gene orthologs, most conserved first:
- uriR (Uridine utilization transcriptional regulator UriR, LacI family): 2 of 2 genomes (CE1485, cg1547)
- rbsK (Ribokinase (EC 2.7.1.15)): 2 of 2 genomes (CE1484, cg1546)
- uriT (Uridine transporter): 2 of 2 genomes (CE1483, cg1545)
- uriH (Inosine-uridine preferring nucleoside hydrolase (EC 3.2.2.1)): 2 of 2 genomes (CE1482, cg1543)
